EC 1.14.13.9: kynurenine 3-monooxygenase (BRENDA) (part 6 of 7)

Protein in Cytophaga hutchinsonii: kmo (Q11PP7) [Phillips 2017]
Natural substrates and products in Cytophaga hutchinsonii: L-kynurenine + NADPH + H+ + O2 -> 3-hydroxy-L-kynurenine + NADP+ + H2O [Phillips 2017]
Substrates and products in Cytophaga hutchinsonii: 5-bromo-L-kynurenine + NADPH + H+ + O2 -> 5-bromo-3-hydroxy-L-kynurenine + NADP+ + H2O [Phillips 2017]; 5-chloro-L-kynurenine + NADPH + H+ + O2 -> 5-chloro-3-hydroxy-L-kynurenine + NADP+ + H2O [Phillips 2017]
Inhibitors (-) in Cytophaga hutchinsonii: 3,4-dichlorohippuric acid [Phillips 2017]; 3,4-dimethoxyhippuric acid [Phillips 2017]; 3,5-dibromo-L-kynurenine (potent competitive inhibitor) [Phillips 2017]; 3-chloro-DL-kynurenine [Phillips 2017]; 3-methyl-DL-kynurenine [Phillips 2017]; 5-bromo-3-chloro-DL-kynurenine [Phillips 2017]; 5-bromo-3-methyl-DL-kynurenine [Phillips 2017]; kynurenines substituted with a halogen at the 5-position are excellent substrates, with values of kcat and kcat/Km comparable to or higher than kynurenine. Kynurenines substituted in the 3-position are competitive inhibitors, with KI values lower than the Km for kynurenine. Bromination also enhances inhibition. A pharmacophore model of kynurenine monooxygenase is developed, and predicted that 3,4-dichlorohippuric acid would be an inhibitor [Phillips 2017]
Ki in Cytophaga hutchinsonii: 0.0015 mM for 3,5-dibromo-L-kynurenine (pH and temperature not specified in the publication) [Phillips 2017]; 0.0086 mM for 3-methyl-DL-kynurenine (pH and temperature not specified in the publication) [Phillips 2017]; 0.0102 mM for 5-bromo-3-methyl-DL-kynurenine (pH and temperature not specified in the publication) [Phillips 2017]; 0.011 mM for 5-bromo-3-chloro-DL-kynurenine (pH and temperature not specified in the publication) [Phillips 2017]; 0.0138 mM for 3-chloro-DL-kynurenine (pH and temperature not specified in the publication) [Phillips 2017]; 0.034 mM for 3,4-dichlorohippuric acid (pH and temperature not specified in the publication) [Phillips 2017]; 1 mM for 3,4-dimethoxyhippuric acid (pH and temperature not specified in the publication) [Phillips 2017]
KM in Cytophaga hutchinsonii: 0.002 mM for 5-chloro-L-kynurenine (pH and temperature not specified in the publication) [Phillips 2017]; 0.0045 mM for 5-bromo-L-kynurenine (pH and temperature not specified in the publication) [Phillips 2017]; 0.067 mM for L-kynurenine (pH and temperature not specified in the publication) [Phillips 2017]
kcat in Cytophaga hutchinsonii: 0.6 s-1 for 5-bromo-L-kynurenine (pH and temperature not specified in the publication) [Phillips 2017]; 0.8 s-1 for 5-chloro-L-kynurenine (pH and temperature not specified in the publication) [Phillips 2017]; 2 s-1 for L-kynurenine (pH and temperature not specified in the publication) [Phillips 2017]
kcat/KM in Cytophaga hutchinsonii: 29.9 mM-1 s-1 for L-kynurenine (pH and temperature not specified in the publication) [Phillips 2017]; 133.3 mM-1 s-1 for 5-bromo-L-kynurenine (pH and temperature not specified in the publication) [Phillips 2017]; 400 mM-1 s-1 for 5-chloro-L-kynurenine (pH and temperature not specified in the publication) [Phillips 2017]
Function in Cytophaga hutchinsonii: drug target (the enzyme is a potential drug target for treatment of neurodegenerative disorders such as Huntington's and Alzheimer's diseases) [Phillips 2017]
Application in Cytophaga hutchinsonii: medicine (the enzyme is a potential drug target for treatment of neurodegenerative disorders such as Huntington's and Alzheimer's diseases) [Phillips 2017]; pharmacology (the enzyme is a potential drug target for treatment of neurodegenerative disorders such as Huntington's and Alzheimer's diseases) [Phillips 2017]

Protein in Sus scrofa: pig [Uemura 1999]; KMO (Q9MZS9) [Hirai 2010, Smith 2016, Lassiter 2021]
Natural substrates and products in Sus scrofa: L-kynurenine + NADH + H+ + O2 -> 3-hydroxy-L-kynurenine + NAD+ + H2O [Hirai 2010]; L-kynurenine + NADPH + H+ + O2 -> 3-hydroxy-L-kynurenine + NADP+ + H2O [Hirai 2010, Lassiter 2021]
Cofactors in Sus scrofa: FAD [Hirai 2010, Lassiter 2021]; NADH [Hirai 2010]; NADPH [Hirai 2010, Lassiter 2021]; FAD (flavoenzyme) [Smith 2016]
Function in Sus scrofa: the C-terminal region of pig liver KMO plays a dual role. First, it is required for the enzymatic activity. Second, it functions as a mitochondrial targeting signal [Hirai 2010]; malfunction (KMO is downregulated in autografts and is almost completely silenced in allograft rejection) [Lassiter 2021]; physiological function (kynurenine 3-monooxygenase (KMO) and kynureninase are reduced in ischemia-reperfusion procedure and further decreased in rejection allografts among mismatched pig KTx, molecular mechanism, overview. TEC injury in acutely rejection allografts is associated with alterations of Bcl2 family proteins, reduction of tight junction protein 1 (TJP1), and TEC-specific KMO. Three cytokines, IFNgamma, TNFalpha, and IL1beta, are identified as triggers of TEC injury by altering the expression of Bcl2, BID, and TJP1. Allograft rejection and TEC injury are always associated with a dramatic reduction of KMO. 3-Hydroxy-L-kynurenine (3HK) and hydroxyl-3 anthranilic acid (3HAA) as direct and downstream products of KMO, effectively protect TEC from injury via increasing expression of Bcl-xL and TJP1. 3HK and 3HAA effectively inhibit T cell proliferation) [Lassiter 2021]
Expression in Sus scrofa: down-regulated (KMO is downregulated in autografts and is almost completely silenced in allograft rejection) [Lassiter 2021]
Localisation in Sus scrofa: mitochondrial outer membrane [Uemura 1999, Lassiter 2021]; mitochondrion [Uemura 1999]; mitochondrial outer membrane (the C-terminal region functions as a mitochondrial targeting signal) [Hirai 2010]; mitochondrial membrane (the C terminus of the enzyme contains a putative outer mitochondrial membrane-targeting sequence and this portion of the molecule is required enzyme function) [Smith 2016]
Source tissue in Sus scrofa: liver [Uemura 1999, Hirai 2010]; kidney (high enzyme expression level) [Lassiter 2021]; tubular epithelial cell (cortical renal TEC) [Lassiter 2021]
Variants in Sus scrofa: construction of C-terminal truncation mutants KMODELTAC10, KMODELTAC20, KMODELTAC30, KMODELTAC50, and KMODELTAC70, that are all localized in the cytosol after recombinant expression in COS-7 cells, exept for KMODELTAC10. Two forms of C-terminal truncation, KMODELTAC10D and KMODELTAC20D retain almost full activity but KMODELTAC30D shows 1.6fold higher activity than the wild-type. The activities of KMODELTAC50 and KMODELTAC70 is highly reduced, overview. The quantity of expressed KMODELTA30D in COS-7 cellsis 1.3fold higher than the wild-type KMO [Hirai 2010]
Subunits in Sus scrofa: the C-terminal region is required for the enzymatic activity and functions as a mitochondrial targeting signal [Hirai 2010]
Molecular weight in Sus scrofa: 49000 Da (SDS-PAGE) [Uemura 1999]
pH optimum in Sus scrofa: 8 (assay at) [Hirai 2010]
Temperature optimum in Sus scrofa: 37 °C (assay at) [Hirai 2010]
Cloning in Sus scrofa: DNA and amino acid sequence determnination and analysis, sequence comparisons, expression of FLAG-tagged wild-type enzyme and of C-terminal truncation mutants in COS-7 cells. The FLAG tag directs the wild-type enzyme to mitochondria but also to the cytosol and the plasma mambrane, overview [Hirai 2010]; gene kmo, quantitative RT-PCR enzyme expression analysis [Lassiter 2021]
Purification in Sus scrofa: partial [Uemura 1999]
Names used in Sus scrofa: KMO [Hirai 2010, Lassiter 2021]; L-kynurenine 3-monooxygenase [Hirai 2010]

Protein in Meriones unguiculatus: female mongolian gerbil [Saito 1993]; studied in [Cozzi 1999]
Natural substrates and products in Meriones unguiculatus: L-kynurenine + NADPH + O2 -> ? + NADP+ (increased activity in injured brain regions following cerebral ischemia) [Saito 1993]
Substrates and products in Meriones unguiculatus: L-kynurenine + NADPH + O2 -> 3-hydroxy-L-kynurenine + NADP+ + H2O [Saito 1993]
Inhibitors (-) in Meriones unguiculatus: anthranilic acid (22% inhibition at 2 mM and 11% inhibition at 0.2 mM) [Saito 1993]; EDTA (68% inhibition at 2 mM) [Saito 1993]; Kynurenic acid (13% inhibition at 2 mM and 5% inhibition at 0.2 mM) [Saito 1993]; L-tryptophan (35% inhibition at 2 mM and 22% inhibition at 0.2 mM) [Saito 1993]; xanthurenic acid (48% inhibition at 2 mM and 13% inhibition at 0.2 mM) [Saito 1993]; (m-nitrobenzoyl)-alanine (mNBA, leads to an increase of L-kynurenine and kynurenic acid concentrations in the brain cortex after application in vivo) [Cozzi 1999]; 3,4-dimethoxy-N-[4-(3-nitrophenyl)thiazol-2-yl]benzenesulfonamide (leads to an increase of L-kynurenine and kynurenic acid concentrations in the brain cortex after application in vivo) [Cozzi 1999]
KM in Meriones unguiculatus: 0.0164 mM for L-kynurenine [Saito 1993]
Specific activity in Meriones unguiculatus: specific activity in various organs [Saito 1993]
Source tissue in Meriones unguiculatus: brain [Saito 1993]; intestine [Saito 1993]; kidney [Saito 1993]; liver [Saito 1993]; lung [Saito 1993]; spleen [Saito 1993]
pH optimum in Meriones unguiculatus: 8-8.5 [Saito 1993]
Temperature range in Meriones unguiculatus: 7-10 °C (50% activity at 7°C and 10°C) [Saito 1993]
Thermal stability in Meriones unguiculatus: 4 °C (no loss of enzymatic activity after 24 hours) [Saito 1993]; 25 °C (22% loss of enzymatic activity after 24 hours) [Saito 1993]
Storage in Meriones unguiculatus: -70°C no loss of enzymatic activity after 24 hours [Saito 1993]

Protein in Anopheles stephensi: Q8ISJ5 [Hirai 2002]
Natural substrates and products in Anopheles stephensi: L-kynurenine + NADPH + O2 -> 3-hydroxy-L-kynurenine + NADP+ + H2O (the enzyme is not involved in regulation of 3-hydroxy-L-kynurenine level in vivo) [Hirai 2002]
Substrates and products in Anopheles stephensi: L-kynurenine + NADPH + O2 -> 3-hydroxy-L-kynurenine + NADP+ + H2O [Hirai 2002]
Cofactors in Anopheles stephensi: FAD (binding domain at the N-terminus comprising residues 23-166) [Hirai 2002]; NADPH (dependent on, the Gly-X-Gly-X-X-Gly motif, residues 27-32, and the hydrophobic amino acid residues at positions 23, 25, 36, 39, 46, and 48 are indispensable for correct folding of the beta1-alpha-beta2-structure of the dinucleotide binding domain) [Hirai 2002]
Specific activity in Anopheles stephensi: 0.095 µmol/min/mg (recombinant enzyme in crude Sf9 cell lysate) [Hirai 2002]; 0.866 µmol/min/mg (purified recombinant enzyme) [Hirai 2002]
Source tissue in Anopheles stephensi: egg [Hirai 2002]; larva [Hirai 2002]; constitutive expression of the enzyme in all developmental stages from egg via larva and pupa to adult mosquito [Hirai 2002]; pupa [Hirai 2002]
Subunits in Anopheles stephensi: x * 60000, recombinant enzyme, SDS-PAGE [Hirai 2002]; structural analysis [Hirai 2002]
Molecular weight in Anopheles stephensi: 60000 Da (x * 60000, recombinant enzyme, SDS-PAGE) [Hirai 2002]
pH optimum in Anopheles stephensi: 7 [Hirai 2002]
Stability in Anopheles stephensi: purified recombinant enzyme is highly unstable, activity decreases directly after purification also at -80°C [Hirai 2002]
Storage in Anopheles stephensi: -80°C, purified recombinant enzyme, not stable [Hirai 2002]
Cloning in Anopheles stephensi: AsK3H, DNA and amino acid sequence determination and analysis, functional expression in Spodoptera frugiperda Sf9 cells via the baculovirus infection system, membrane associated [Hirai 2002]
Purification in Anopheles stephensi: recombinant enzyme from Sf9 insect cells by solubilization with Triton X-100 and affinity chromatography [Hirai 2002]
Names used in Anopheles stephensi: K3H [Hirai 2002]; kynurenine 3-hydroxylase [Hirai 2002]

Protein in Oryctolagus cuniculus: studied in [Allegri 2003]; male, 4-month-old diabetic/hyperlipidemic New Zealand White rabbits [Ragazzi 2006]
Natural substrates and products in Oryctolagus cuniculus: L-kynurenine + NADPH + O2 -> 3-hydroxy-L-kynurenine + NADP+ + H2O (enzyme is involved in L-tryptophan catabolism, pathway regulation in comparison to other species, overview) [Allegri 2003]; kynurenine + NADPH + O2 -> 3-hydroxy-kynurenine + NADP+ + H2O (the enzyme is involved in the kynurenine pathway of tryptophan metabolsim, overview) [Ragazzi 2006]
Substrates and products in Oryctolagus cuniculus: L-kynurenine + NADPH + O2 -> 3-hydroxy-L-kynurenine + NADP+ + H2O [Allegri 2003]; kynurenine + NADPH + O2 -> 3-hydroxy-kynurenine + NADP+ + H2O [Ragazzi 2006]
Cofactors in Oryctolagus cuniculus: NADPH [Allegri 2003, Ragazzi 2006]
Inhibitors (-) in Oryctolagus cuniculus: the specific enzyme activity is not affected by cloricromene in vitro and in vivo in liver and kidney [Ragazzi 2006]
Specific activity in Oryctolagus cuniculus: 0.0005 µmol/min/mg (kidney) [Allegri 2003]; 0.001 µmol/min/mg (liver) [Allegri 2003]; 0.0004 µmol/min/mg (activity in kidney) [Ragazzi 2006]; 0.001 µmol/min/mg (activity in liver) [Ragazzi 2006]
Localisation in Oryctolagus cuniculus: mitochondrion [Allegri 2003, Ragazzi 2006]
Source tissue in Oryctolagus cuniculus: kidney [Allegri 2003, Ragazzi 2006]; liver [Allegri 2003, Ragazzi 2006]
Names used in Oryctolagus cuniculus: L-kynurenine,NADPH2:oxygen oxidoreductase (3-hydroxylating) [Allegri 2003]

Protein in Drosophila melanogaster: CG45093 (A1Z745) (gene Tccn) [Lorenzen 2002]; cn (A1Z746) [Maddison 2020]
Natural substrates and products in Drosophila melanogaster: enzyme is involved in eye pigmentation [Lorenzen 2002]; L-kynurenine + NADPH + H+ + O2 -> 3-hydroxy-L-kynurenine + NADP+ + H2O [Maddison 2020]
Cofactors in Drosophila melanogaster: FAD [Maddison 2020]; NADPH [Maddison 2020]
Function in Drosophila melanogaster: malfunction (KMO-deficient Drosophila melanogaster shows mitochondrial phenotypes in vitro and in vivo, overview. Loss of function allele or RNAi knockdown of the Drosophila KMO orthologue gene cinnabar causes a range of morphological and functional alterations to mitochondria, which are independent of changes to levels of KP metabolites. Elongated mitochondria are observed in cinnabar deficient fly models. Mitochondrial DRP1 Ser637 phosphorylation is reduced by KMO overexpression, resulting in an increase in mitochondrial fission) [Maddison 2020]; metabolism (enzyme kynurenine 3-monooxygenase (KMO) operates at a critical branch-point in the kynurenine pathway (KP), the major route of tryptophan metabolism. KMO modulates DRP1 post-translational regulation) [Maddison 2020]; physiological function (role for kynurenine 3-monooxygenase in mitochondrial dynamics. KMO plays a role in the post-translational regulation of DRP1, mitochondrial role for KMO, independent from its enzymatic role in the kynurenine pathway (KP)) [Maddison 2020]
Localisation in Drosophila melanogaster: mitochondrial outer membrane (KMO is localized to the outer mitochondrial membrane in eukaryotic organisms) [Maddison 2020]
Source tissue in Drosophila melanogaster: eye [Lorenzen 2002]; eye (cinnabar expression is highly enriched in the Drosophila compound eye) [Maddison 2020]
Variants in Drosophila melanogaster: cinnabar null cn3 line analysis, the aspect ratio and Feret's diameter are increased in cn3 flies compared to Canton S control flies, reflecting mitochondrial elongation arising from KMO deficiency. Mitochondrial respiratory capacity and locomotor activity are decreased in cn flies, independent from 3-hydroxy-L-kynurenine (3-HK) synthesis. Gene cinnabar silencing with about 80% knockdown resulting in an elongation of the mitochondrial network compared with cells treated with the control dsRNAi construct, phenotype overview. Drp1 upregulation reverses climbing phenotype of cn-deficient flies [Maddison 2020]
Cloning in Drosophila melanogaster: gene cinnabar, quantitative enzyme expression analysis, gene cinnabar genetically interacts with the Parkinson's disease associated genes Pink1 and parkin, as well as the mitochondrial fission gene Drp1, implicating KMO in mitochondrial dynamics and mitophagy, mechanisms which govern the maintenance of a healthy mitochondrial network. Overexpression of human KMO in HEK-293T cells. Cinnabar genetically interacts with Pink1 and parkin in a mechanism independent of KP metabolism, overview [Maddison 2020]
Names used in Drosophila melanogaster: cinnabar [Lorenzen 2002, Maddison 2020]; KMO [Maddison 2020]

Protein in Bombyx mori: 692509 (Q95NK3) [Quan 2007a, Quan 2007b]
Natural substrates and products in Bombyx mori: L-kynurenine + NADPH + H+ + O2 -> 3-hydroxy-L-kynurenine + NADP+ + H2O [Quan 2007a]
Function in Bombyx mori: physiological function (the white egg 1 mutant, which is characterized by white eyes and white eggs, is deficient in Bombyx kynurenine 3-monooxygenase activity.Expression of the wild-type gene under control of either the cytoplasmic actin gene promoter (A3KMO) or the native KMO gene promoter (KKMO) leads to adults with brown eyes, and the eggs laid by the transgenic females are also brown. The A3KMO silkworm lines express the transcript in the mid-gut, fat bodies, and Malpighian tubules. The KKMO line expresses the transcript only in the fat bodies and Malpighian tubules. The intensity of eye and egg color in the transgenic lines is proportional to the KMO expression level) [Quan 2007a]; malfunction (the white egg 1 (w-1) mutant, which is characterized by white eyes and white eggs, is deficient in Bombyx kynurenine 3-monooxygenase activity. To investigate whether the w-1 mutant phenotype is rescued by introducing the wild-type kynurenine 3-monooxygenase gene, transgenic silkworms with the wild-type Bombyx kynurenine 3-monooxygenase gene under the control of either the cytoplasmic actin gene promoter or the native kynurenine 3-monooxygenase gene promoter are constructed. The results indicate that the wild-type kynurenine 3-monooxygenase gene can be used as a marker gene for visually screening transgenic silkworms) [Quan 2007b]
Source tissue in Bombyx mori: fat body [Quan 2007a, Quan 2007b]; fat body (enzyme expression) [Quan 2007a]; larva [Quan 2007a]; malpighian tubule [Quan 2007a, Quan 2007b]; malpighian tubule (enzyme expression) [Quan 2007a]; midgut [Quan 2007a]; midgut (enzyme expression) [Quan 2007a]
Variants in Bombyx mori: enzyme deficiency leads to the white eyes and white eggs w-1 phenotype in mutant silkworms, it can be partially rescued by expression of wild-type enzyme under control of either the cytoplasmic actin gene promoter, A3KMO, or the native KMO gene promoter, KKMO, phenotypes, overview [Quan 2007a]
Application in Bombyx mori: molecular biology (wild-type KMO gene can be used as a marker gene for visually screening transgenic silkworms) [Quan 2007a]; molecular biology (the wild-type enzyme gene can be used as a marker gene for visually screening transgenic silkworms) [Quan 2007a]
Names used in Bombyx mori: KMO [Quan 2007a]

Protein in Saccharomyces pastorianus: studied in [Shin 1982]
Substrates and products in Saccharomyces pastorianus: L-kynurenine + NADPH + O2 -> 3-hydroxy-L-kynurenine + NADP+ + H2O [Shin 1982]
Cofactors in Saccharomyces pastorianus: NADPH [Shin 1982]
Inhibitors (-) in Saccharomyces pastorianus: 2-oxo acid derivatives (of the 3 branched chain amino acids) [Shin 1982]; 2-oxoglutarate (mixed type inhibitor) [Shin 1982]; alpha-Ketoisocaproate (non competitive inhibition) [Shin 1982]; pyruvate (mixed type inhibitor) [Shin 1982]
Ki in Saccharomyces pastorianus: 4.2 mM for alpha-Ketoisocaproate (inhibition for L-kynurenine) [Shin 1982]; 8.3 mM for alpha-Ketoisocaproate (inhibition for NADPH) [Shin 1982]
Localisation in Saccharomyces pastorianus: mitochondrial outer membrane [Shin 1982]; mitochondrion [Shin 1982]
Purification in Saccharomyces pastorianus: partial [Shin 1982]

Protein in Botrytis cinerea: studied in [Zhang 2018]
Natural substrates and products in Botrytis cinerea: L-kynurenine + NADPH + H+ + O2 -> 3-hydroxy-L-kynurenine + NADP+ + H2O [Zhang 2018]
Cofactors in Botrytis cinerea: FAD [Zhang 2018]; NADPH [Zhang 2018]
Function in Botrytis cinerea: malfunction (enzyme BcKMO deficiency reduces the resistance of Bortrytis cinerea to osmotic stress, suggesting a positive regulatory role of this gene in osmotic stress resistance in Bortrytis cinerea. A similar trend is also noted with respect to the inhibition rate. The cellular integrity is enhanced in the mutant BCG183) [Zhang 2018]; metabolism (BcKMO is involved in cAMP and MAPK signaling pathways) [Zhang 2018]; physiological function (BcKMO is important for growth and development of Bortrytis cinerea. Enzyme BcKMO regulates the activities of cell wall degrading enzymes (CWDEs), toxins, and acid production) [Zhang 2018]
Source tissue in Botrytis cinerea: mycelium [Zhang 2018]
Variants in Botrytis cinerea: pathogenic mutant BCG183 is obtained by screening the T-DNA insertion library of Botrytis cinerea. Semiquantitative RT-PCR is used to determine the expression levels of the T-DNA insert gene and confirm the presence of the mutant gene in the mutant BCG183. The pathogenicity-related gene BcKMO, which encodes kynurenine 3-monooxygenase (KMO), is isolated and identified via thermal asymmetric interlaced PCR, bioinformatics analyses, and KMO activity measurement. The mutant BCG183 grows slowly, does not produce conidia and sclerotia, has slender hyphae, and presents enhanced pathogenicity. The phenotype and pathogenicity of the BcKMO complementing mutant (BCG183/BcKMO) are similar to those of the wild-type strain. The wild-type and BCG183/BcKMO colonies are taupe-colored and produce large amounts of sclerotia, while mutant the BCG183 colonies are gray and do not produce sclerotia. The BCG183 mycelia are white and slender with shorter transverse septa, when compared with wild-type and BCG183/BcKMO mycelia. The BCG183 mutant do not produce conidia, whereas the wild-type and BCG183/BcKMO strains do. The BCG183 mutant exhibits remarkably higher sensitivity to NaCl and KCl, when compared with the wild-type. Also, the sensitivity of the mutant BCG183 to fluconazole, Congo Red, menadione, and H2O2 is significantly weaker, when compared with that of the wild-type and BCG183/BcKMO strains. The BCG183 mutant sensitivity to SQ22536 and U0126, inhibitors of the cAMP and MAPK signaling pathways, is significantly weaker, when compared with that of wild-type and BCG183/BcKMO strains. The cAMP content in the mutant BCG183 is significantly lower, when compared with that in wild-type and BCG183/BcKMO strains [Zhang 2018]
Cloning in Botrytis cinerea: gene BC1G_07455, DNA and amino acid sequence determination and analysis of wild-type and enzyme mutant gene, phylogenetic analysis and tree, recombinant expression of eGFP-tagged wild-type enzyme in Botrytis cinerea mutant strain BCG183 protoplasts, quantitative real-time PCR enzyme expression analysis [Zhang 2018]
Names used in Botrytis cinerea: BcKMO [Zhang 2018]; KMO [Zhang 2018]

Protein in Ephestia kuehniella: wild-type and 3 mutants [Stratakis 1981]
Substrates and products in Ephestia kuehniella: L-kynurenine + NADPH + O2 -> 3-hydroxy-L-kynurenine + NADP+ + H2O [Stratakis 1981]
Cofactors in Ephestia kuehniella: NADPH [Stratakis 1981]
Inhibitors (-) in Ephestia kuehniella: CN- (high concentration) [Stratakis 1981]; KCl (high concentration) [Stratakis 1981]; Xanthommatin [Stratakis 1981]
KM in Ephestia kuehniella: 0.15 mM for NADPH [Stratakis 1981]; 0.33 mM for kynurenine [Stratakis 1981]
Localisation in Ephestia kuehniella: mitochondrion [Stratakis 1981]
Source tissue in Ephestia kuehniella: ovary [Stratakis 1981]
pH optimum in Ephestia kuehniella: 8.2 [Stratakis 1981]

Protein in Cavia porcellus: studied in [Allegri 2003]
Natural substrates and products in Cavia porcellus: L-kynurenine + NADPH + O2 -> 3-hydroxy-L-kynurenine + NADP+ + H2O (enzyme is involved in L-tryptophan catabolism, pathway regulation in comparison to other species, overview) [Allegri 2003]
Substrates and products in Cavia porcellus: L-kynurenine + NADPH + O2 -> 3-hydroxy-L-kynurenine + NADP+ + H2O [Allegri 2003]
Cofactors in Cavia porcellus: NADPH [Allegri 2003]
Specific activity in Cavia porcellus: 0.0015 µmol/min/mg (activity in liver and in kidney) [Allegri 2003]
Localisation in Cavia porcellus: mitochondrion [Allegri 2003]
Source tissue in Cavia porcellus: kidney [Allegri 2003]; liver [Allegri 2003]
Names used in Cavia porcellus: L-kynurenine,NADPH2:oxygen oxidoreductase (3-hydroxylating) [Allegri 2003]

Protein in Macaca fascicularis: ovariectomized female cynomolgus monkeys [Gregoire 2008]
Natural substrates and products in Macaca fascicularis: L-kynurenine + NADPH + H+ + O2 -> 3-hydroxy-L-kynurenine + NADP+ + H2O (prolonged kynurenine 3-hydroxylase inhibition reduces development of levodopa-induced dyskinesias in Parkinsonian monkeys, enzyme regulation and involvement in Parkinson's disease, overview) [Gregoire 2008]
Substrates and products in Macaca fascicularis: L-kynurenine + NADPH + H+ + O2 -> 3-hydroxy-L-kynurenine + NADP+ + H2O [Gregoire 2008]
Cofactors in Macaca fascicularis: NADPH [Gregoire 2008]
Inhibitors (-) in Macaca fascicularis: Ro 61-8048 [Gregoire 2008]
Source tissue in Macaca fascicularis: MPTP-treated monkeys [Gregoire 2008]
Names used in Macaca fascicularis: kynurenine 3-hydroxylase [Gregoire 2008]

Protein in Tribolium castaneum: Q95NP6 (red flour beetle) [Lorenzen 2002]
Source tissue in Tribolium castaneum: eye [Lorenzen 2002]
Variants in Tribolium castaneum: construction of mutants lacking functional enzyme via RNA interference, RNAi, the gene is unlinked to known eye-color mutants [Lorenzen 2002]
Cloning in Tribolium castaneum: gene Tccn, homology-based cloning, DNA and amino acid sequence determination and analysis, gene structure analysis, the Tccn gene is located on linkage group 2 [Lorenzen 2002]
Application in Tribolium castaneum: molecular biology (development of a transformant selection system for Tribolium castaneum on the basis of mutant rescue) [Lorenzen 2002]
Names used in Tribolium castaneum: cinnabar [Lorenzen 2002]

Protein in Schistocerca gregaria: studied in [Pinamonti 1974]
Substrates and products in Schistocerca gregaria: L-kynurenine + NADPH + O2 -> 3-hydroxy-L-kynurenine + NADP+ + H2O [Pinamonti 1974]
Localisation in Schistocerca gregaria: mitochondrion [Pinamonti 1974]
Source tissue in Schistocerca gregaria: eye [Pinamonti 1974]; integument [Pinamonti 1974]

Protein in Rattus norvegicus Osborne-Mendel: Osborne-Mendel strain [Saito 1957]
Natural substrates and products in Rattus norvegicus Osborne-Mendel: L-kynurenine + NADPH + O2 -> ? + NADP+ [Saito 1957]
Substrates and products in Rattus norvegicus Osborne-Mendel: L-kynurenine + NADPH + O2 -> 3-hydroxy-L-kynurenine + NADP+ + H2O (no reaction with D-isomer) [Saito 1957]; o-hydroxybenzoyl-DL-alanine + NADPH + O2 -> ? + NADP+ (about 25% of the activity with L-kynurenine) [Saito 1957]

Protein in Aedes aegypti Liverpool: kh (Q86PM2) (yellow fever mosquito, black-eyed Liverpool strain) [Han 2003]
Natural substrates and products in Aedes aegypti Liverpool: L-kynurenine + NADPH + O2 -> 3-hydroxy-L-kynurenine + NADP+ + H2O (enzyme has a key role in L-tryptophan catabolism and in synthesis of ommochrome pigments in the eyes of the mosquitos) [Han 2003]
Substrates and products in Aedes aegypti Liverpool: L-kynurenine + NADH + H+ + O2 -> 3-hydroxy-L-kynurenine + NAD+ + H2O [Han 2003]; L-kynurenine + NADPH + O2 -> 3-hydroxy-L-kynurenine + NADP+ + H2O [Han 2003]

References:
[Saito 1957] Saito, Y.; Hayaishi, O.; Rothenberg, S. Studies on oxygenases: Enzymatic formation of 3-hydroxy-L-kynurenine from L-kynurenine (1957), J. Biol. Chem., 229, 921-934.
[Saito 1993] Saito, K.; Quearry, B.J.; Saito, M.; Nowak, T.S.Jr.; Markey S.P.; Heyes, M.P. Kynurenine 3-hydroxylase in brain: species activity differences and effect of gerbil cerebral ischemia (1993), Arch. Biochem. Biophys., 307, 104-109.
[Pinamonti 1974] Pinamonti, S.; Chiarelli-Alvisi, G. Kynurenine-3-hydroxylase of Schistocera gregaria (1974), Insect Biochem., 4, 9-16.
[Stratakis 1981] Stratakis, E. Subcellular localization and properties of kynurenine 3-hydroxylase from eggs of Ephestia kuhniella Z (1981), J. Comp. Physiol., 141, 451-456.
[Shin 1982] Shin, M.; Sano, K.; Umezawa, C. Inhibition of L-kynurenine 3-hydroxylase from Saccharomyces carlsbergensis by alpha-keto acid derivatives of branched chain amino acids (1982), J. Nutr. Sci. Vitaminol., 28, 191-201.
[Uemura 1999] Uemura, T.; Hirai, K. Purification of L-kynurenine 3-monooxygenase from mitochondrial outer membrane of pig liver (1999), Adv. Exp. Med. Biol., 467, 619-623.
[Cozzi 1999] Cozzi, A.; Carpenedo, R.; Moroni, F. Kynurenine hydroxylase inhibitors reduce ischemic brain damage: studies with (m-nitrobenzoyl)-alanine (mNBA) and 3,4-dimethoxy-[-N-4-(nitrophenyl)thiazol-2yl]-benzenesulfonamide (Ro 61-8048) in models of focal or global brain ischemia (1999), J. Cereb. Blood Flow Metab., 19, 771-777.
[Allegri 2003] Allegri, G.; Bertazzo, A.; Biasiolo, M.; Costa, C.V.; Ragazzi, E. Kynurenine pathway enzymes in different species of animals (2003), Adv. Exp. Med. Biol., 527, 455-463.
[Lorenzen 2002] Lorenzen, M.D.; Brown, S.J.; Denell, R.E.; Beeman, R.W. Cloning and characterization of the Tribolium castaneum eye-color genes encoding tryptophan oxygenase and kynurenine 3-monooxygenase (2002), Genetics, 160, 225-234.
[Hirai 2002] Hirai, M.; Kiuchi, M.; Wang, J.; Ishii, A.; Matsuoka, H. cDNA cloning, functional expression and characterization of kynurenine 3-hydroxylase of Anopheles stephensi (Diptera: Culicidae) (2002), Insect Mol. Biol., 11, 497-504.
[Han 2003] Han, Q.; Calvo, E.; Marinotti, O.; Fang, J.; Rizzi, M.; James, A.A.; Li, J. Analysis of the wild-type and mutant genes encoding the enzyme kynurenine monooxygenase of the yellow fever mosquito, Aedes aegypti (2003), Insect Mol. Biol., 12, 483-490.
[Ragazzi 2006] Ragazzi, E.; Costa, C.V.; Comai, S.; Bertazzo, A.; Caparrotta, L.; Allegri, G. Cloricromene effect on the enzyme activities of the tryptophan-nicotinic acid pathway in diabetic/hyperlipidemic rabbits (2006), Life Sci., 78, 785-794.
[Gregoire 2008] Gregoire, L.; Rassoulpour, A.; Guidetti, P.; Samadi, P.; Bedard, P.J.; Izzo, E.; Schwarcz, R.; Di Paolo, T. Prolonged kynurenine 3-hydroxylase inhibition reduces development of levodopa-induced dyskinesias in Parkinsonian monkeys (2008), Behav. Brain Res., 186, 161-167.
[Quan 2007a] Quan, G.; Kobayashi, I.; Kojima, K.; Uchino, K.; Kanda, T.; Sezutsu, H.; Shimada, T.; Tamura, T. Rescue of white egg 1 mutant by introduction of the wild-type Bombyx kynurenine 3-monooxygenase gene (2007), Insect Sci., 14, 85-92.
[Hirai 2010] Hirai, K.; Kuroyanagi, H.; Tatebayashi, Y.; Hayashi, Y.; Hirabayashi-Takahashi, K.; Saito, K.; Haga, S.; Uemura, T.; Izumi, S. Dual role of the carboxyl-terminal region of pig liver L-kynurenine 3-monooxygenase: mitochondrial-targeting signal and enzymatic activity (2010), J. Biochem., 148, 639-650.
[Phillips 2017] Phillips, R.S.; Anderson, A.D.; Gentry, H.G.; Guener, O.F.; Bowen, J.P. Substrate and inhibitor specificity of kynurenine monooxygenase from Cytophaga hutchinsonii (2017), Bioorg. Med. Chem. Lett., 27, 1705-1708 .
[Smith 2016] Smith, J.R.; Jamie, J.F.; Guillemin, G.J. Kynurenine-3-monooxygenase a review of structure, mechanism, and inhibitors (2016), Drug Discov. Today, 21, 315-324 .
[Quan 2007b] Quan, G.; Kobayashi, I.; Kojima, K.; Uchino, K.; Kanda, T.; Sezutsu, H.; Shimada, T.; Tamura, T. Rescue of white egg 1 mutant by introduction of the wild-type Bombyx kynurenine 3-monooxygenase gene (2007), Insect Sci., 14, 85-92 .
[Lassiter 2021] Lassiter, R.; Merchen, T.D.; Fang, X.; Wang, Y. Protective role of kynurenine 3-monooxygenase in allograft rejection and tubular injury in kidney transplantation (2021), Front. Immunol., 12, 671025 .
[Zhang 2018] Zhang, K.; Yuan, X.; Zang, J.; Wang, M.; Zhao, F.; Li, P.; Cao, H.; Han, J.; Xing, J.; Dong, J. The kynurenine 3-monooxygenase encoding gene, BcKMO, is involved in the growth, development, and pathogenicity of Botrytis cinerea (2018), Front. Microbiol., 9, 1039 .
[Maddison 2020] Maddison, D.C.; Alfonso-Nunez, M.; Swaih, A.M.; Breda, C.; Campesan, S.; Allcock, N.; Straatman-Iwanowska, A.; Kyriacou, C.P.; Giorgini, F. A novel role for kynurenine 3-monooxygenase in mitochondrial dynamics (2020), PLoS Genet., 16, e1009129 .